er-xian decoction
Mus musculus, Comparative Toxicogenomics Database, MeSH C517980

Er-xian decoction results in increased expression of mRNA:
- Akt1, Jak2, Mapk1, Pik3ca, Pik3cd, Stat3 (PMID 37833363)

Er-xian decoction results in increased phosphorylation of protein:
- Akt1, Akt2, Mapk1, Pik3ca, Stat3 (PMID 37833363)

Effects on cell and tissue processes:
- er-xian decoction results in increased erythrocyte development, in Erythrocytes (PMID 37833363)
- er-xian decoction results in increased platelet maturation, in Leukocytes (PMID 37833363)
- er-xian decoction results in increased positive regulation of hemoglobin biosynthetic process, in Leukocytes (PMID 37833363)
- er-xian decoction results in increased positive regulation of leukocyte proliferation, in Leukocytes (PMID 37833363)
